G6PD (Homo sapiens): relations recorded in Recon X
The pairs below are inferred automatically from reactions and complexes. Any citations are for those, not for the pair itself.

G6PD catalyses a step that follows the step catalysed by ACO1 [PMID 4382012, 7061426, 7150652, 8717435, 13575411, 16906315]; ACO2 [PMID 4382012, 7061426, 7150652, 8717435, 13575411, 16906315]; ACSL1 [PMID 4382012, 7061426, 7150652, 8717435, 13575411, 16906315]; ACSL3 [PMID 4382012, 7061426, 7150652, 8717435, 13575411, 16906315]; ACSL4 [PMID 4382012, 7061426, 7150652, 8717435, 13575411, 16906315]; ACSL5 [PMID 4382012, 7061426, 7150652, 8717435, 13575411, 16906315]; GPI [PMID 2241164, 4382012, 5666113, 7989588, 8530082, 10745013 and 5 more]; HK1 [PMID 1637300, 1871135, 4382012, 5666113, 7150652, 8119488 and 10 more]; HK2 [PMID 1871135, 2177945, 4382012, 5666113, 7150652, 8119488 and 11 more]; HK3 [PMID 1871135, 4382012, 5666113, 7150652, 8119488, 8325892 and 10 more]; HKDC1 [PMID 1871135, 4382012, 5666113, 7150652, 8119488, 8325892 and 9 more]; PGM1 [PMID 2533352, 4382012, 4829444, 8119488, 13575411]; PGM2 [PMID 2533352, 4382012, 4829444, 8119488, 13575411]; SLC27A2 [PMID 4382012, 7061426, 7150652, 8717435, 13575411, 16906315].
G6PD catalyses a step that precedes the step catalysed by GPI [PMID 2241164, 8530082, 19064002]; ISYNA1 [PMID 12941308]; PGLS [PMID 3932573, 4382012, 5666113, 8119488, 10518023, 10745013 and 2 more]; PGM1 [PMID 4829444]; PGM2 [PMID 4829444].
G6PD controls consumption of 6-O-phosphonato-D-glucono-1,5-lactone(2-); D-glucopyranose 6-phosphate(2-) [PMID 4382012, 13575411].
G6PD controls production of 6-O-phosphonato-D-glucono-1,5-lactone(2-) [PMID 4382012, 8119488, 13575411]; D-glucopyranose 6-phosphate(2-).